Automatic matches of the figure's words to Homo sapiens gene names (unchecked): SMAD3, SMAD2, SMAD4, IGF1, IRS1, CTNNB1

Caption: The mechanism of actions of some important genes in myoblasts. Myostatin exerts its effects primarily through the activation of the SMAD signaling pathway. IGF-1 exerts its effects by binding to the IGF-1 receptor (IGF-1R) and further triggers a series of intracellular signaling Cascades. Calpain facilitates myoblast differentiation and muscle formation through protein degradation, while calpastatin modulates calpain activity to ensure that these processes occur in a controlled manner (see details in the text)
Paper: Molecular markers associated with growth, meat, and carcass traits in sheep: a review. Ainagul Begenova, et al. Anim Biotechnol. 2025 Jul 9;36(1). PMC12674347, F2
Pathway figure: Mechanism of actions of some important genes in myoblasts
